SynGO synapse annotation of Ncs1
GO-CAM causal activity model. Organism: Rattus norvegicus.
Rationale: NCS-1 immunoreactivity at the Calyx of Held synapse. Figure 3a shows a prominent immunofluorescence signal for NCS-1 at the postsynaptic compartment of MNTB cell soma (postsynaptic compartments of the calyx of Held synapses), that does not colocalizes with staining against the presynaptic marker Syntaxin (it is not mentioned which isoform). Figure 3b evaluates the antibody specificity (since a KO control is missing): Pretreatment of the NCS-1 antibody with recombinant NCS-1 leads to no NCS-1 immunofluorescence, but has no effect on the syntaxin signal. 30/5/2017 Pim: - Literal: " NCS-1 immunofluorescence signal (green, left) and syntaxin immunofluorescence signal (red, center) partially overlapped (yellow, right), indicating that NCS-1 is expressed in both the presynaptic and postsynaptic compartments.". Experimental description: Brainstem slices were prepared from Wister rats (14 - 18 days old) as described (1, 2).
Gene products: Ncs1

Annotated activities:
1. activity of Ncs1 [immunodetection assay, microscopy: PMID 11910115]
   occurs in: postsynaptic cytosol (part of calyx of Held) [PMID 11910115]